LGR5 (Homo sapiens): relations recorded in Comparative Toxicogenomics Database
This database curates links between chemicals and genes. Its gene-to-gene pairs are inferred by rule, often only because both genes are linked to the same chemical, so the cited papers may not show a direct effect.

LGR5 has its expression controlled by ESR1 [PMID 14699072]; NOG [PMID 27188386].
LGR5 is affected by 17beta-estradiol [PMID 25878060]; 4,4'-sulfonyldiphenol [PMID 34831106]; 5-fluorouracil [PMID 24737281]; 6-bromoindirubin-3'-oxime [PMID 26259606]; Arsenic [PMID 28615018]; Arsenic Trioxide [PMID 26705709]; CHIR 99021 [PMID 26259606]; Copper [PMID 20971185]; N(alpha)-methyl-L-tryptophan [PMID 31054353]; Resveratrol [PMID 21291235]; T-2 toxin [PMID 31863870]; aflatoxin B1 [PMID 30157460]; benzo[a]pyrene [PMID 20106945, 21632981, 27901495, 30157460, 34283317]; bis(2-ethylhexyl) phthalate [PMID 31163220]; bisphenol A [PMID 25181051, 30903817, 34831106, 34947998, 35278557]; bisphenol F [PMID 34831106, 35278557]; caffeine [PMID 35688186]; cyclosporin A [PMID 25562108]; dioxygen [PMID 24236059]; dorsomorphin [PMID 27188386]; entinostat [PMID 26272509, 27188386]; fonofos [PMID 22847954]; hydrogen peroxide [PMID 23410634]; leflunomide [PMID 28988120]; menadione [PMID 23410634].
LGR5 is affected by methotrexate [PMID 17400583]; methylmercury chloride [PMID 28001369]; nickel atom [PMID 24768652, 25583101]; okadaic acid [PMID 31115591]; parathion [PMID 22847954]; quercetin [PMID 21632981, 30152185]; sodium arsenite [PMID 33957193, 34032870]; tamoxifen [PMID 14699072]; terbufos [PMID 22847954]; tert-butyl hydroperoxide [PMID 23410634]; trichostatin A [PMID 24935251]; triclosan [PMID 30510588]; urethane [PMID 28818685]; valproic acid [PMID 17292431, 23179753, 24383497, 25979313, 26272509, 27188386 and 1 more]; vorinostat [PMID 26272509].